SBML model, repository sybila/biodivine-boolean-models: CD4+ T cell Differentiation

Publication: PMID 22871178

The model includes 38 components and 96 biochemical interactions that regulate the differentiation process of major T cell subtypes, i.e., Th1, Th2, Th17 and iTreg cells. Individual components of the model represent lineage-specifying transcription factors (Tbet, GATA3, RORγt, and Foxp3), STAT proteins, cytokines, their receptors, and other signaling molecules. The extracellular environment is represented in the model by eight cytokines and a (generic) TCR ligand known to play a role in T cell differentiation. PMID: 22871178

Compartments: extracellular; cytosol

Species
- IL23 [extracellular]: symbol S_5; fixed. IL23A interleukin 23 subunit alpha [ Homo sapiens (human) ] UniProt ID: Q9NPF7 Gene Name: IL23A NCBI Gene ID: 51561
- TCR [extracellular]: symbol S_6; fixed. TRA T cell receptor alpha locus [ Homo sapiens (human) ] Gene Name: TRA NCBI Gene ID: 6955
- IFNg_e [extracellular]: symbol S_7; fixed. Interferon, gamma [Homo sapiens(human)] UniProt Accession ID: P01579 Gene Name: IFNG NCBI Gene ID: 3458
- TGFb [extracellular]: symbol S_13; fixed. TGFB1 transforming growth factor beta 1 [ Homo sapiens (human) ] UniProt ID: P01137 Gene Name: TGFB1 NCBI Gene ID: 7040
- IL18 [extracellular]: symbol S_16; fixed. Interleukin 18 [Homo sapiens(human)]
- IL12 [extracellular]: symbol S_19; fixed. Interleukin 12. Generally produced by monocytes and dendritic cells (promotes development of Th1 cells) Interleukin 12A [Homo sapiens
- IL4_e [extracellular]: symbol S_20; fixed. Interleukin 4 [Homo sapiens (human)] UniProt ID: P05112 Gene Name: IL4 NCBI Gene ID: 3565
- IL6_e [extracellular]: symbol S_21; fixed. Interleukin 6 (interferon, beta 2) [Homo sapiens(human)] UniProt ID: P05231 Gene Name: IL6 Gene ID: 3569
- IL27 [extracellular]: symbol S_38; fixed. IL27 interleukin 27 [ Homo sapiens (human) ] UniProt ID: Q8NEV9 Gene Name: IL27 NCBI Gene ID: 246778
- SOCS1 [cytosol]: symbol S_1; initial 0; levels 0-1. Suppressor of cytokine signaling 1 Uniprot ID: O15524 Gene Name: SOCS1
- STAT3 [cytosol]: symbol S_2; initial 0; levels 0-1. signal transducer and activator of transcription 3 (acute-phase response factor) (STAT3) UniProt Accession ID: P40763 Gene Name: STAT3 Gene ID: 6774 signal tra
- STAT4 [cytosol]: symbol S_3; initial 0; levels 0-1. Signal transducer and activator of transcription 4 [Homo sapiens(human)]
- GATA3 [cytosol]: symbol S_4; initial 0; levels 0-1. GATA binding protein 3 [Homo sapiens(human)] UniProt Accession ID: P23771
- IL17 [cytosol]: symbol S_8; initial 0; levels 0-1. Interleukin 17A [Homo sapiens(human)]
- TGFbR [cytosol]: symbol S_9; initial 0; levels 0-1. Transforming growth factor, beta receptor 1 [Homo sapiens (human)]
- IL6R [cytosol]: symbol S_10; initial 0; levels 0-1. Interleukin 6 receptor [Homo sapiens(human)]
- IL18R [cytosol]: symbol S_11; initial 0; levels 0-1. Interleukin 18receptor 1 [Homo sapiens (human)]
- RORgt [cytosol]: symbol S_12; initial 0; levels 0-1. RAR-related orphan receptor C [Homo sapiens (human)]
- NFkB [cytosol]: symbol S_14; initial 0; levels 0-1. Nuclear factor of kappa light polypeptide gene enhancer in B-cells 1 [Homo sapiens(human)] UniProt Accession ID: P19838
- IL4 [cytosol]: symbol S_15; initial 0; levels 0-1. Interleukin 4 [Homo sapiens (human)]
- Tbet [cytosol]: symbol S_17; initial 0; levels 0-1. T-box expressed in T cells T-box 21 (TBX21) UniProt Accession ID: Q9UL17
- IL2 [cytosol]: symbol S_18; initial 0; levels 0-1. Interleukin 2 [Homo sapiens (human)]
- IFNg [cytosol]: symbol S_22; initial 0; levels 0-1. Interferon, gamma [Homo sapiens(human)] UniProt Accession ID: P01579 Gene
- Foxp3 [cytosol]: symbol S_23; initial 0; levels 0-1. Forkhead box P3 [Homo sapiens (human)]
- IL6 [cytosol]: symbol S_24; initial 0; levels 0-1. Interleukin 6 (interferon, beta 2) [Homo sapiens(human)]
- IL12R [cytosol]: symbol S_25; initial 0; levels 0-1. Interleukin 12 receptor, beta 1 [Homo sapiens(human)]
- IL21 [cytosol]: symbol S_26; initial 0; levels 0-1
- IL2R [cytosol]: symbol S_27; initial 0; levels 0-1. Interleukin 2 receptor [Homo sapiens (human)]
- STAT5 [cytosol]: symbol S_28; initial 0; levels 0-1. Signal transducer and activator of transcription 5 Gene Name: STAT5 Gene ID: 100135887 The term "stat5" is typically inclusive of the two
- STAT1 [cytosol]: symbol S_29; initial 0; levels 0-1. Signal transducer and activator of transcription 1 Uniport ID: P42224 Gene Name: STAT1
- Jak1 [cytosol]: symbol S_30; initial 0; levels 0-1. Janus kinase 1
- NFAT [cytosol]: symbol S_31; initial 0; levels 0-1. Nuclear factor of activated T-cells 5, tonicity-responsive [Homo sapiens (human)]
- IL23R [cytosol]: symbol S_32; initial 0; levels 0-1. Interleukin 23receptor [Homo sapiens (human)]
- IL21R [cytosol]: symbol S_33; initial 0; levels 0-1
- IL4R [cytosol]: symbol S_34; initial 0; levels 0-1. Interleukin 4 receptor [Homo sapiens (human)] UniProt ID: P24394
- IRAK [cytosol]: symbol S_35; initial 0; levels 0-1. Interleukin-1 receptor-associated kinase 1 [Homo sapiens (human)]
- STAT6 [cytosol]: symbol S_36; initial 0; levels 0-1. Signal transducer and activator of transcription 6, interleukin-4 induced [Homo sapiens(human)]
- IFNgR [cytosol]: symbol S_37; initial 0; levels 0-1. interferon gamma receptor 1 [Homo sapiens

Logical rules
- SOCS1 [cytosol]: level 1 if S_29 = 1 or S_17 = 1; otherwise 0
   inputs: Tbet [cytosol] (activates), STAT1 [cytosol] (activates)
   STAT1 or Tbet can activate SOCS1
- STAT3 [cytosol]: level 1 if S_32 = 1 or S_33 = 1 or S_10 = 1; otherwise 0
   inputs: IL21R [cytosol] (activates), IL6R [cytosol] (activates), IL23R [cytosol] (activates)
   STAT3 is activated by IL23R or IL6R or IL21R.
- STAT4 [cytosol]: level 1 if S_25 = 1 and S_19 = 1 and not (S_4 = 1); otherwise 0
   inputs: IL12 [extracellular] (activates), GATA3 [cytosol] (inhibits), IL12R [cytosol] (activates)
   IL12R activates whereas GATA3 inhibits STAT4.
- GATA3 [cytosol]: level 1 if S_36 = 1 and S_31 = 1 and not (S_13 = 1 or S_17 = 1 or S_12 = 1 or S_23 = 1) or S_4 = 1 and not (S_17 = 1) or S_28 = 1 and not (S_13 = 1 or S_17 = 1 or S_12 = 1 or S_23 = 1); otherwise 0
   inputs: STAT5 [cytosol] (activates), GATA3 [cytosol] (activates), Tbet [cytosol] (inhibits), STAT6 [cytosol] (activates), RORgt [cytosol] (inhibits), NFAT [cytosol] (activates), Foxp3 [cytosol] (inhibits), TGFb [extracellular] (inhibits)
   GATA3 is activated by STAT6 (and NFAT) or STAT5 or GATA3. GATA3 is inhibited by T-bet, RORgt, TGFb, or Foxp3.
- IL17 [cytosol]: level 1 if S_2 = 1 and S_8 = 1 and S_32 = 1 and not (S_29 = 1 or S_28 = 1) or S_12 = 1 and not (S_29 = 1); otherwise 0
   inputs: STAT3 [cytosol] (activates), STAT5 [cytosol] (inhibits), IL17 [cytosol] (activates), IL23R [cytosol] (activates), RORgt [cytosol] (activates), STAT1 [cytosol] (inhibits)
   ROR gamma t or IL23-activated STAT3 directly regulate TH-17 differentiation. Il17 is inhibited by STAT5, which is dominant over STAT3.
- TGFbR [cytosol]: level 1 if S_13 = 1 and S_31 = 1; otherwise 0
   inputs: NFAT [cytosol] (activates), TGFb [extracellular] (activates)
   TGF beta receptor is activated by TGFb. [2]
- IL6R [cytosol]: level 1 if S_21 = 1 or S_24 = 1; otherwise 0
   inputs: IL6 [cytosol] (activates), IL6_e [extracellular] (activates)
   IL6 receptor is activated by IL6 [1,2]
- IL18R [cytosol]: level 1 if S_16 = 1 and S_19 = 1 and not (S_36 = 1); otherwise 0
   inputs: IL12 [extracellular] (activates), STAT6 [cytosol] (inhibits), IL18 [extracellular] (activates)
   IL18R is activated by IL18 and IL12, and inhibited by STAT6
- RORgt [cytosol]: level 1 if S_9 = 1 and (S_2 = 1 and S_10 = 1 or S_33 = 1 and S_2 = 1) and not (S_4 = 1 or S_23 = 1 or S_17 = 1); otherwise 0
   inputs: IL21R [cytosol] (activates), STAT3 [cytosol] (activates), GATA3 [cytosol] (inhibits), Tbet [cytosol] (inhibits), IL6R [cytosol] (activates), TGFbR [cytosol] (activates), Foxp3 [cytosol] (inhibits)
   RORgt is activated by TGFR in the presence of IL6- or IL21-activated STAT3, and inhibited by Tbet, GATA3, or Foxp3.
- NFkB [cytosol]: level 1 if S_35 = 1 and not (S_23 = 1); otherwise 0
   inputs: Foxp3 [cytosol] (inhibits), IRAK [cytosol] (activates)
- IL4 [cytosol]: level 1 if S_4 = 1 and S_31 = 1 and not (S_29 = 1); otherwise 0
   inputs: GATA3 [cytosol] (activates), NFAT [cytosol] (activates), STAT1 [cytosol] (inhibits)
   IL4 is activated by GATA3 and NFAT, and inihibited by STAT1.
- Tbet [cytosol]: level 1 if S_17 = 1 and not (S_19 = 1) and not (S_22 = 1) and not (S_23 = 1 or S_12 = 1) or S_29 = 1 and not (S_23 = 1 or S_12 = 1) or S_3 = 1 and not (S_23 = 1 or S_12 = 1); otherwise 0
   inputs: IL12 [extracellular] (inhibits), Tbet [cytosol] (activates), STAT4 [cytosol] (activates), RORgt [cytosol] (inhibits), Foxp3 [cytosol] (inhibits), STAT1 [cytosol] (activates), IFNg [cytosol] (inhibits)
   Tbet is activated by STAT1 or Tbet. GATA3 inhibits Tbet.
- IL2 [cytosol]: level 1 if S_31 = 1 and S_14 = 1 and not (S_17 = 1); otherwise 0
   inputs: NFkB [cytosol] (activates), Tbet [cytosol] (inhibits), NFAT [cytosol] (activates)
   NFAT and NFkB cooperatively activate IL2.
- IFNg [cytosol]: level 1 if S_3 = 1 and S_14 = 1 and S_31 = 1 and not (S_36 = 1 or S_2 = 1) or S_14 = 1 or S_17 = 1 and not (S_2 = 1); otherwise 0
   inputs: NFkB [cytosol] (activates), STAT3 [cytosol] (inhibits), Tbet [cytosol] (activates), STAT4 [cytosol] (activates), STAT6 [cytosol] (inhibits), NFAT [cytosol] (activates)
   IFNg is produced by CD4+ T cells as a result of activation by Tbet (when NFAT is active) or STAT4 (when NFkB and NFAT are active). It is inhibited by STAT3 or STAT6. STAT6 is only dominant over STAT4.
- Foxp3 [cytosol]: level 1 if S_9 = 1 and not (S_10 = 1 and S_2 = 1 or S_4 = 1 or S_33 = 1) or S_28 = 1 and not (S_10 = 1 and S_2 = 1 or S_4 = 1 or S_33 = 1); otherwise 0
   inputs: IL21R [cytosol] (inhibits), STAT3 [cytosol] (activates), STAT5 [cytosol] (activates), GATA3 [cytosol] (inhibits), IL6R [cytosol] (inhibits), TGFbR [cytosol] (activates)
   Foxp3 is activate by STAT5, TGFbR, or Foxp3. It is inhibited by IL21R, IL6R (via STAT3), or GATA3. (Negative regulation is dominant over positive regulation)
- IL6 [cytosol]: level 1 if S_12 = 1; otherwise 0
   inputs: RORgt [cytosol] (activates)
   IL6 is activated by RORgt.
- IL12R [cytosol]: level 1 if S_3 = 1 and not (S_4 = 1) or S_17 = 1 or S_19 = 1 and S_31 = 1 or S_6 = 1 and not (S_4 = 1); otherwise 0
   inputs: IL12 [extracellular] (activates), TCR [extracellular] (activates), GATA3 [cytosol] (inhibits), Tbet [cytosol] (activates), STAT4 [cytosol] (activates), NFAT [cytosol] (activates)
   IL12 receptor is activated by IL12.
- IL21 [cytosol]: level 1 if S_2 = 1 and S_31 = 1; otherwise 0
   inputs: STAT3 [cytosol] (activates), NFAT [cytosol] (activates)
   IL21 is upregulated by STAT3.
- IL2R [cytosol]: level 1 if S_18 = 1 and S_31 = 1; otherwise 0
   inputs: IL2 [cytosol] (activates), NFAT [cytosol] (activates)
   IL2R is activated when ILRalpha is expressed (via NFAT), and the receptor is bound to its ligand, IL2. (Other subunits of the receptor are assumed to be expressed)
- STAT5 [cytosol]: level 1 if S_27 = 1; otherwise 0
   inputs: IL2R [cytosol] (activates)
   IL2R activates STAT5.
- STAT1 [cytosol]: level 1 if S_38 = 1 and S_31 = 1 or S_30 = 1; otherwise 0
   inputs: IL27 [extracellular] (activates), Jak1 [cytosol] (activates), NFAT [cytosol] (activates)
   STAT1 is activated by IFNgR OR IFNbR.
- Jak1 [cytosol]: level 1 if S_37 = 1 and not (S_1 = 1); otherwise 0
   inputs: SOCS1 [cytosol] (inhibits), IFNgR [cytosol] (activates)
   Jak1 is activated by IFNgR1.
- NFAT [cytosol]: level 1 if S_6 = 1 and not (S_23 = 1); otherwise 0
   inputs: TCR [extracellular] (activates), Foxp3 [cytosol] (inhibits)
   TCR activates, and Foxp3 inhibits NFAT.
- IL23R [cytosol]: level 1 if S_2 = 1 or S_5 = 1 and S_2 = 1 and not (S_17 = 1); otherwise 0
   inputs: IL23 [extracellular] (activates), STAT3 [cytosol] (activates), Tbet [cytosol] (inhibits)
   IL23 receptor is activated by IL23, and inhibited by T-bet.
- IL21R [cytosol]: level 1 if S_26 = 1; otherwise 0
   inputs: IL21 [cytosol] (activates)
   IL21R is activated by IL21.
- IL4R [cytosol]: level 1 if S_20 = 1 or S_15 = 1 and not (S_1 = 1); otherwise 0
   inputs: SOCS1 [cytosol] (inhibits), IL4 [cytosol] (activates), IL4_e [extracellular] (activates)
   IL4 receptor is activated by IL4, and inhibited by SOCS1.
- IRAK [cytosol]: level 1 if S_11 = 1; otherwise 0
   inputs: IL18R [cytosol] (activates)
   IRAK is activated by IL18R
- STAT6 [cytosol]: level 1 if S_34 = 1 and not (S_22 = 1 or S_1 = 1); otherwise 0
   inputs: IL4R [cytosol] (activates), SOCS1 [cytosol] (inhibits), IFNg [cytosol] (inhibits)
   STAT6 is activated by IL4, and inhibited by SOCS1 or IFNg.
- IFNgR [cytosol]: level 1 if S_22 = 1 and S_31 = 1 or S_7 = 1 and S_31 = 1; otherwise 0
   inputs: IFNg_e [extracellular] (activates), NFAT [cytosol] (activates), IFNg [cytosol] (activates)
   IFNg receptor is activated by IFNg.